Targets of SPT3 (part 2 of 2)
Saccharomyces cerevisiae S288C, Saccharomyces Genome Database

Regulator gene: YDR392W, transcriptional regulator SPT3

- DLS1 (YJL065C), Dls1p: chromatin immunoprecipitation-chip, cellular response to heat
- PRY3 (YJL078C), Pry3p: chromatin immunoprecipitation-chip, cellular response to heat
- ARG3 (YJL088W), ornithine carbamoyltransferase: chromatin immunoprecipitation-chip, cellular response to heat
- GSH1 (YJL101C), glutamate--cysteine ligase: chromatin immunoprecipitation-chip, cellular response to heat
- ASF1 (YJL115W), nucleosome assembly factor ASF1: chromatin immunoprecipitation-chip, cellular response to heat
- DPI8 (YJL133C-A), Dpi8p: chromatin immunoprecipitation-chip, cellular response to heat
- ROQ1 (YJL144W), Roq1p: chromatin immunoprecipitation-chip, cellular response to heat
- HSP150 (YJL159W), heat shock protein HSP150: chromatin immunoprecipitation-chip, cellular response to heat
- REE1 (YJL217W), Ree1p: chromatin immunoprecipitation-chip, cellular response to heat
- SAG1 (YJR004C), Sag1p: microarray RNA expression level
- TDH2 (YJR009C), glyceraldehyde-3-phosphate dehydrogenase (phosphorylating) TDH2: chromatin immunoprecipitation-chip, cellular response to heat
- ILV3 (YJR016C), dihydroxy-acid dehydratase ILV3: microarray RNA expression level
- MDE1 (YJR024C), methylthioribulose 1-phosphate dehydratase MDE1: chromatin immunoprecipitation-chip, cellular response to heat
- YJR026W, gag protein: microarray RNA expression level
- YJR027W, gag-pol fusion protein: microarray RNA expression level
- YJR028W, gag protein: microarray RNA expression level
- YJR029W, gag-pol fusion protein: microarray RNA expression level
- SSC1 (YJR045C), Hsp70 family ATPase SSC1: chromatin immunoprecipitation-chip, cellular response to heat
- TAH11 (YJR046W), Tah11p: chromatin immunoprecipitation-chip, cellular response to heat
- MIR1 (YJR077C), Mir1p: chromatin immunoprecipitation-chip, cellular response to heat
- SOD1 (YJR104C), superoxide dismutase SOD1: chromatin immunoprecipitation-chip, cellular response to heat
- ADO1 (YJR105W), adenosine kinase: chromatin immunoprecipitation-chip, cellular response to heat
- ATP2 (YJR121W), F1F0 ATP synthase subunit beta: chromatin immunoprecipitation-chip, cellular response to heat
- RSF2 (YJR127C), Rsf2p: chromatin immunoprecipitation-chip, cellular response to heat
- HMS2 (YJR147W), Hms2p: microarray RNA expression level
- BAT2 (YJR148W), branched-chain-amino-acid transaminase BAT2: chromatin immunoprecipitation-chip, cellular response to heat
- DAN1 (YJR150C), Dan1p: chromatin immunoprecipitation-chip, cellular response to heat
- MET14 (YKL001C), adenylyl-sulfate kinase: microarray RNA expression level
- PUT3 (YKL015W), Put3p: chromatin immunoprecipitation-chip, cellular response to heat
- MAE1 (YKL029C), malate dehydrogenase (oxaloacetate-decarboxylating): microarray RNA expression level
- IXR1 (YKL032C), DNA-binding transcription repressor IXR1: chromatin immunoprecipitation-chip, cellular response to heat
- UGP1 (YKL035W), UTP glucose-1-phosphate uridylyltransferase: chromatin immunoprecipitation-chip, cellular response to heat
- AIM26 (YKL037W), Aim26p: chromatin immunoprecipitation-chip, cellular response to heat
- PHD1 (YKL043W), Phd1p: microarray RNA expression level
- SFK1 (YKL051W), Sfk1p: chromatin immunoprecipitation-chip, cellular response to heat
- FBA1 (YKL060C), fructose-bisphosphate aldolase FBA1: chromatin immunoprecipitation-chip, cellular response to heat
- YKL063C, uncharacterized protein: chromatin immunoprecipitation-chip, cellular response to heat
- MDH1 (YKL085W), malate dehydrogenase MDH1: chromatin immunoprecipitation-chip, cellular response to heat
- SRX1 (YKL086W), sulfiredoxin: chromatin immunoprecipitation-chip, cellular response to heat
- YJU3 (YKL094W), acylglycerol lipase: chromatin immunoprecipitation-chip, cellular response to heat
- CWP1 (YKL096W), Cwp1p: chromatin immunoprecipitation-chip, cellular response to heat
- CWP2 (YKL096W-A), Cwp2p: chromatin immunoprecipitation-chip, cellular response to heat
- SDH3 (YKL141W), succinate dehydrogenase cytochrome b subunit SDH3: chromatin immunoprecipitation-chip, cellular response to heat
- AVT3 (YKL146W), Avt3p: chromatin immunoprecipitation-chip, cellular response to heat
- SDH1 (YKL148C), succinate dehydrogenase flavoprotein subunit SDH1: chromatin immunoprecipitation-chip, cellular response to heat
- MCR1 (YKL150W), cytochrome-b5 reductase: chromatin immunoprecipitation-chip, cellular response to heat
- NNR2 (YKL151C), NADHX dehydratase: chromatin immunoprecipitation-chip, cellular response to heat
- GPM1 (YKL152C), phosphoglycerate mutase GPM1: chromatin immunoprecipitation-chip, cellular response to heat
- YKL177W: microarray RNA expression level
- STE3 (YKL178C), Ste3p: microarray RNA expression level
- MIA40 (YKL195W), Mia40p: chromatin immunoprecipitation-chip, cellular response to heat
- YKR012C: microarray RNA expression level
- PRY2 (YKR013W), sterol-binding protein: microarray RNA expression level
- GAP1 (YKR039W), amino acid permease GAP1: chromatin immunoprecipitation-chip, cellular response to heat
- UTH1 (YKR042W), SUN family protein UTH1: microarray RNA expression level
- MRS4 (YKR052C), Fe(2+) transporter: chromatin immunoprecipitation-chip, cellular response to heat
- CCP1 (YKR066C), cytochrome-c peroxidase: chromatin immunoprecipitation-chip, cellular response to heat
- PTR2 (YKR093W), Ptr2p: chromatin immunoprecipitation-chip, cellular response to heat
- SSA2 (YLL024C), Hsp70 family chaperone SSA2: chromatin immunoprecipitation-chip, cellular response to heat
- ISA1 (YLL027W), Fe-binding Fe/S cluster assembly protein ISA1: chromatin immunoprecipitation-chip, cellular response to heat
- UBI4 (YLL039C), ubiquitin: chromatin immunoprecipitation-chip, cellular response to heat
- SDH2 (YLL041C), succinate dehydrogenase iron-sulfur protein subunit SDH2: chromatin immunoprecipitation-chip, cellular response to heat
- YLL056C, uncharacterized protein: chromatin immunoprecipitation-chip, cellular response to heat
- IZH3 (YLR023C), Izh3p: chromatin immunoprecipitation-chip, cellular response to heat
- YLR035C-A, gag-pol fusion protein: microarray RNA expression level
- XDJ1 (YLR090W), Xdj1p: chromatin immunoprecipitation-chip, cellular response to heat
- SUL2 (YLR092W), sulfate permease: chromatin immunoprecipitation-chip, cellular response to heat
- ICT1 (YLR099C), lysophosphatidic acid acyltransferase ICT1: chromatin immunoprecipitation-chip, cellular response to heat
- MIM2 (YLR099W-A), Mim2p: chromatin immunoprecipitation-chip, cellular response to heat
- YLR108C, uncharacterized protein: chromatin immunoprecipitation-chip, cellular response to heat
- AHP1 (YLR109W), thioredoxin peroxidase AHP1: chromatin immunoprecipitation-chip, cellular response to heat
- HOG1 (YLR113W), mitogen-activated protein kinase HOG1: chromatin immunoprecipitation-chip, cellular response to heat
- YLR152C, uncharacterized protein: chromatin immunoprecipitation-chip, cellular response to heat
- YLR157C-A, gag protein: microarray RNA expression level
- YLR157C-B, gag-pol fusion protein: microarray RNA expression level
- YLR162W, uncharacterized protein: microarray RNA expression level
- MAS1 (YLR163C), mitochondrial processing peptidase: chromatin immunoprecipitation-chip, cellular response to heat
- UPS2 (YLR168C), Ups2p: chromatin immunoprecipitation-chip, cellular response to heat
- YLR177W, uncharacterized protein: chromatin immunoprecipitation-chip, cellular response to heat
- ENT2 (YLR206W), epsin: chromatin immunoprecipitation-chip, cellular response to heat
- FRE1 (YLR214W), ferric/cupric-chelate reductase: microarray RNA expression level
- CPR6 (YLR216C), peptidylprolyl isomerase CPR6: chromatin immunoprecipitation-chip, cellular response to heat
- YLR227W-A, gag protein: microarray RNA expression level
- IRC20 (YLR247C), E3 ubiquitin-protein ligase IRC20: chromatin immunoprecipitation-chip, cellular response to heat
- YLR256W-A, gag protein: microarray RNA expression level
- GSY2 (YLR258W), glycogen (starch) synthase GSY2: chromatin immunoprecipitation-chip, cellular response to heat
- CTS1 (YLR286C), chitinase: microarray RNA expression level
- EXG1 (YLR300W), glucan 1,3-beta-glucosidase: chromatin immunoprecipitation-chip, cellular response to heat
- ACO1 (YLR304C), aconitate hydratase ACO1: microarray RNA expression level
- ATG39 (YLR312C), Atg39p: chromatin immunoprecipitation-chip, cellular response to heat
- MMS22 (YLR320W), Mms22p: chromatin immunoprecipitation-chip, cellular response to heat
- PEX30 (YLR324W), peroxisome biogenesis protein: chromatin immunoprecipitation-chip, cellular response to heat
- TMA10 (YLR327C), Tma10p: chromatin immunoprecipitation-chip, cellular response to heat
- NUP2 (YLR335W), nucleoporin NUP2: chromatin immunoprecipitation-chip, cellular response to heat
- CIS1 (YLR346C), Cis1p: chromatin immunoprecipitation-chip, cellular response to heat
- DIC1 (YLR348C), Dic1p: chromatin immunoprecipitation-chip, cellular response to heat
- ORM2 (YLR350W), sphingolipid homeostasis protein ORM2: chromatin immunoprecipitation-chip, cellular response to heat
- FBP1 (YLR377C), fructose 1,6-bisphosphate 1-phosphatase: chromatin immunoprecipitation-chip, cellular response to heat
- SEC61 (YLR378C), translocon subunit SEC61: chromatin immunoprecipitation-chip, cellular response to heat
- BDF1 (YLR399C), chromatin-binding protein BDF1: chromatin immunoprecipitation-chip, cellular response to heat
- YLR410W-A, gag protein: microarray RNA expression level
- PUN1 (YLR414C), Pun1p: chromatin immunoprecipitation-chip, cellular response to heat
- YLR460C, uncharacterized protein: chromatin immunoprecipitation-chip, cellular response to heat
- MIN4 (YML007C-A), Min4p: chromatin immunoprecipitation-chip, cellular response to heat
- YAP1 (YML007W), DNA-binding transcription factor YAP1: chromatin immunoprecipitation-chip, cellular response to heat
- ERV25 (YML012W), Erv25p: chromatin immunoprecipitation-chip, cellular response to heat
- USA1 (YML029W), Usa1p: chromatin immunoprecipitation-chip, cellular response to heat
- YML039W, gag-pol fusion protein: microarray RNA expression level
- YML040W, gag protein: microarray RNA expression level
- YML045W, gag-pol fusion protein: microarray RNA expression level
- YML045W-A, gag protein: microarray RNA expression level
- SUR7 (YML052W), Sur7p: chromatin immunoprecipitation-chip, cellular response to heat
- YML053C, uncharacterized protein: chromatin immunoprecipitation-chip, cellular response to heat
- SML1 (YML058W), ribonucleotide reductase inhibiting protein SML1: chromatin immunoprecipitation-chip, cellular response to heat
- ERV41 (YML067C), Erv41p: chromatin immunoprecipitation-chip, cellular response to heat
- TSL1 (YML100W), trehalose 6-phosphate synthase/phosphatase complex subunit: chromatin immunoprecipitation-chip, cellular response to heat
- YML100W-A, uncharacterized protein: chromatin immunoprecipitation-chip, cellular response to heat
- CUE4 (YML101C), Cue4p: chromatin immunoprecipitation-chip, cellular response to heat
- ERO1 (YML130C), ER oxidoreductin: chromatin immunoprecipitation-chip, cellular response to heat
- PLB1 (YMR008C), lysophospholipase: chromatin immunoprecipitation-chip, cellular response to heat
- ERG5 (YMR015C), C-22 sterol desaturase: chromatin immunoprecipitation-chip, cellular response to heat
- PEX12 (YMR026C), ubiquitin-protein ligase peroxin 12: chromatin immunoprecipitation-chip, cellular response to heat
- YMR027W, putative methyltransferase: chromatin immunoprecipitation-chip, cellular response to heat
- EIS1 (YMR031C), Eis1p: chromatin immunoprecipitation-chip, cellular response to heat
- HOF1 (YMR032W), formin-binding protein HOF1: chromatin immunoprecipitation-chip, cellular response to heat
- YMR045C, gag-pol fusion protein: microarray RNA expression level
- YMR046C, gag protein: microarray RNA expression level
- YMR046W-A: microarray RNA expression level
- YMR050C, gag-pol fusion protein: microarray RNA expression level
- YMR051C, gag protein: microarray RNA expression level
- FET3 (YMR058W), ferroxidase FET3: chromatin immunoprecipitation-chip, cellular response to heat
- ADH3 (YMR083W), alcohol dehydrogenase ADH3: chromatin immunoprecipitation-chip, cellular response to heat
- YMR090W, uncharacterized protein: chromatin immunoprecipitation-chip, cellular response to heat
- YMR105W-A, uncharacterized protein: chromatin immunoprecipitation-chip, cellular response to heat
- RPL15B (YMR121C), 60S ribosomal protein eL15 RPL15B: chromatin immunoprecipitation-chip, cellular response to heat
- NCW1 (YMR122W-A), Ncw1p: chromatin immunoprecipitation-chip, cellular response to heat
- RIM11 (YMR139W), serine/threonine protein kinase RIM11: chromatin immunoprecipitation-chip, cellular response to heat
- HLJ1 (YMR161W), type I HSP40 co-chaperone HLJ1: chromatin immunoprecipitation-chip, cellular response to heat
- DDR48 (YMR173W), DNA damage-responsive protein 48: chromatin immunoprecipitation-chip, cellular response to heat
- CMC4 (YMR194C-B), Cmc4p: chromatin immunoprecipitation-chip, cellular response to heat
- ICY1 (YMR195W), Icy1p: chromatin immunoprecipitation-chip, cellular response to heat
- PFK2 (YMR205C), 6-phosphofructokinase subunit beta: chromatin immunoprecipitation-chip, cellular response to heat
- CUS1 (YMR240C), U2 snRNP complex subunit CUS1: chromatin immunoprecipitation-chip, cellular response to heat
- HOR7 (YMR251W-A), Hor7p: chromatin immunoprecipitation-chip, cellular response to heat; microarray RNA expression level
- TPS3 (YMR261C), trehalose 6-phosphate synthase/phosphatase complex subunit: chromatin immunoprecipitation-chip, cellular response to heat
- YMR265C, uncharacterized protein: chromatin immunoprecipitation-chip, cellular response to heat
- RSN1 (YMR266W), Rsn1p: chromatin immunoprecipitation-chip, cellular response to heat
- DSK2 (YMR276W), ubiquitin domain-containing protein DSK2: chromatin immunoprecipitation-chip, cellular response to heat
- YKU70 (YMR284W), ATP-dependent DNA helicase YKU70: chromatin immunoprecipitation-chip, cellular response to heat
- TDA1 (YMR291W), protein kinase TDA1: chromatin immunoprecipitation-chip, cellular response to heat
- ADH2 (YMR303C), alcohol dehydrogenase ADH2: microarray RNA expression level
- YMR315W, uncharacterized protein: chromatin immunoprecipitation-chip, cellular response to heat
- DIA1 (YMR316W), Dia1p: chromatin immunoprecipitation-chip, cellular response to heat
- ADH6 (YMR318C), NADP-dependent alcohol dehydrogenase: chromatin immunoprecipitation-chip, cellular response to heat
- LST8 (YNL006W), TOR complex subunit LST8: chromatin immunoprecipitation-chip, cellular response to heat
- PBI2 (YNL015W), Pbi2p: chromatin immunoprecipitation-chip, cellular response to heat
- YNL054W-A, gag protein: microarray RNA expression level
- YNL054W-B, gag-pol fusion protein: microarray RNA expression level
- POR1 (YNL055C), porin POR1: chromatin immunoprecipitation-chip, cellular response to heat
- YDJ1 (YNL064C), type I HSP40 co-chaperone YDJ1: chromatin immunoprecipitation-chip, cellular response to heat
- APJ1 (YNL077W), Apj1p: chromatin immunoprecipitation-chip, cellular response to heat
- TCB2 (YNL087W), tricalbin: chromatin immunoprecipitation-chip, cellular response to heat
- RAS2 (YNL098C), Ras family GTPase RAS2: chromatin immunoprecipitation-chip, cellular response to heat
- LEU4 (YNL104C), 2-isopropylmalate synthase LEU4: chromatin immunoprecipitation-chip, cellular response to heat
- DCP2 (YNL118C), decapping enzyme complex catalytic subunit: chromatin immunoprecipitation-chip, cellular response to heat
- NAF1 (YNL124W), RNA-binding snoRNP assembly protein: chromatin immunoprecipitation-chip, cellular response to heat
- YNL134C, uncharacterized protein: chromatin immunoprecipitation-chip, cellular response to heat
- EAF7 (YNL136W), Eaf7p: chromatin immunoprecipitation-chip, cellular response to heat
- MPF1 (YNL144C), Mpf1p: chromatin immunoprecipitation-chip, cellular response to heat
- PGA2 (YNL149C), Pga2p: chromatin immunoprecipitation-chip, cellular response to heat
- CUZ1 (YNL155W), Cuz1p: chromatin immunoprecipitation-chip, cellular response to heat
- YGP1 (YNL160W), Ygp1p: chromatin immunoprecipitation-chip, cellular response to heat
- SRP1 (YNL189W), karyopherin alpha: chromatin immunoprecipitation-chip, cellular response to heat
- CHS1 (YNL192W), chitin synthase CHS1: chromatin immunoprecipitation-chip, cellular response to heat
- YNL193W, uncharacterized protein: chromatin immunoprecipitation-chip, cellular response to heat
- YNL194C, uncharacterized protein: chromatin immunoprecipitation-chip, cellular response to heat
- PDR16 (YNL231C), phosphatidylinositol transporter: chromatin immunoprecipitation-chip, cellular response to heat
- VPS75 (YNL246W), Vps75p: chromatin immunoprecipitation-chip, cellular response to heat
- NRD1 (YNL251C), Nrd1 complex RNA-binding subunit: chromatin immunoprecipitation-chip, cellular response to heat
- TOF1 (YNL273W), Tof1p: microarray RNA expression level
- HCH1 (YNL281W), Hch1p: chromatin immunoprecipitation-chip, cellular response to heat
- YNL284C-A, gag protein: microarray RNA expression level
- YNL284C-B, gag-pol fusion protein: microarray RNA expression level
- MSB3 (YNL293W), Rab GTPase-activating protein MSB3: chromatin immunoprecipitation-chip, cellular response to heat
- CLA4 (YNL298W), serine/threonine protein kinase CLA4: chromatin immunoprecipitation-chip, cellular response to heat
- EGT2 (YNL327W), Egt2p: microarray RNA expression level
- CIT1 (YNR001C), citrate (Si)-synthase CIT1: chromatin immunoprecipitation-chip, cellular response to heat
- YNR014W, uncharacterized protein: chromatin immunoprecipitation-chip, cellular response to heat
- RCF2 (YNR018W), Rcf2p: chromatin immunoprecipitation-chip, cellular response to heat
- ABZ1 (YNR033W), 4-amino-4-deoxychorismate synthase: chromatin immunoprecipitation-chip, cellular response to heat
- DSE4 (YNR067C), endo-1,3(4)-beta-glucanase: microarray RNA expression level
- SIN3 (YOL004W), transcriptional regulator SIN3: chromatin immunoprecipitation-chip, cellular response to heat
- PLB3 (YOL011W), lysophospholipase: chromatin immunoprecipitation-chip, cellular response to heat
- PRE6 (YOL038W), proteasome core particle subunit alpha 4: chromatin immunoprecipitation-chip, cellular response to heat
- GSH2 (YOL049W), glutathione synthase: chromatin immunoprecipitation-chip, cellular response to heat
- ARG1 (YOL058W), argininosuccinate synthase: chromatin immunoprecipitation-chip, cellular response to heat
- IRA2 (YOL081W), Ras GTPase activating protein IRA2: chromatin immunoprecipitation-chip, cellular response to heat
- ADH1 (YOL086C), alcohol dehydrogenase ADH1: chromatin immunoprecipitation-chip, cellular response to heat; microarray RNA expression level
- YOL103W-A, gag protein: microarray RNA expression level
- YOL103W-B, gag-pol fusion protein: microarray RNA expression level
- SKM1 (YOL113W), putative serine/threonine protein kinase SKM1: chromatin immunoprecipitation-chip, cellular response to heat
- PTH4 (YOL114C), Pth4p: chromatin immunoprecipitation-chip, cellular response to heat
- MCH4 (YOL119C), Mch4p: chromatin immunoprecipitation-chip, cellular response to heat
- ENB1 (YOL158C), Enb1p: chromatin immunoprecipitation-chip, cellular response to heat; microarray RNA expression level
- SGT2 (YOR007C), Sgt2p: chromatin immunoprecipitation-chip, cellular response to heat
- YOR012W, uncharacterized protein: chromatin immunoprecipitation-chip, cellular response to heat
- HSP10 (YOR020C), Hsp10p: chromatin immunoprecipitation-chip, cellular response to heat
- SFM1 (YOR021C), protein-arginine N-methyltransferase SFM1: chromatin immunoprecipitation-chip, cellular response to heat
- AHC1 (YOR023C), Ahc1p: chromatin immunoprecipitation-chip, cellular response to heat
- HST3 (YOR025W), NAD-dependent histone deacetylase HST3: chromatin immunoprecipitation-chip, cellular response to heat
- AKR2 (YOR034C), putative palmitoyltransferase AKR2: microarray RNA expression level
- TMC1 (YOR052C), Tmc1p: chromatin immunoprecipitation-chip, cellular response to heat
- YOR062C, uncharacterized protein: chromatin immunoprecipitation-chip, cellular response to heat
- RKI1 (YOR095C), ribose-5-phosphate isomerase RKI1: microarray RNA expression level
- GCY1 (YOR120W), glycerol 2-dehydrogenase (NADP(+)) GCY1: chromatin immunoprecipitation-chip, cellular response to heat
- IDH2 (YOR136W), isocitrate dehydrogenase (NAD(+)) IDH2: chromatin immunoprecipitation-chip, cellular response to heat
- PDR5 (YOR153W), ATP-binding cassette multidrug transporter PDR5: chromatin immunoprecipitation-chip, cellular response to heat
- YRR1 (YOR162C), Yrr1p: chromatin immunoprecipitation-chip, cellular response to heat
- YOR192C-A, gag protein: microarray RNA expression level
- YOR192C-B, gag-pol fusion protein: microarray RNA expression level
- ISU2 (YOR226C), putative iron-binding protein ISU2: chromatin immunoprecipitation-chip, cellular response to heat
- HER1 (YOR227W), Her1p: chromatin immunoprecipitation-chip, cellular response to heat
- MCP1 (YOR228C), Mcp1p: chromatin immunoprecipitation-chip, cellular response to heat
- WTM2 (YOR229W), transcriptional modulator: chromatin immunoprecipitation-chip, cellular response to heat
- HES1 (YOR237W), oxysterol-binding protein related protein HES1: chromatin immunoprecipitation-chip, cellular response to heat
- RPN8 (YOR261C), proteasome regulatory particle lid subunit RPN8: chromatin immunoprecipitation-chip, cellular response to heat
- TPO4 (YOR273C), Tpo4p: chromatin immunoprecipitation-chip, cellular response to heat
- MOD5 (YOR274W), tRNA dimethylallyltransferase: chromatin immunoprecipitation-chip, cellular response to heat
- MBF1 (YOR298C-A), multiprotein-bridging factor 1: chromatin immunoprecipitation-chip, cellular response to heat
- GNT1 (YOR320C), glucose N-acetyltransferase: chromatin immunoprecipitation-chip, cellular response to heat
- ALD4 (YOR374W), aldehyde dehydrogenase (NADP(+)) ALD4: chromatin immunoprecipitation-chip, cellular response to heat
- ULA1 (YPL003W), Ula1p: chromatin immunoprecipitation-chip, cellular response to heat
- NCR1 (YPL006W), sphingolipid transporter: chromatin immunoprecipitation-chip, cellular response to heat
- CIP1 (YPL014W), Cip1p: chromatin immunoprecipitation-chip, cellular response to heat
- HST2 (YPL015C), histone deacetylase HST2: chromatin immunoprecipitation-chip, cellular response to heat
- IRC15 (YPL017C), Irc15p: chromatin immunoprecipitation-chip, cellular response to heat
- SKS1 (YPL026C), putative serine/threonine protein kinase SKS1: chromatin immunoprecipitation-chip, cellular response to heat
- LCL1 (YPL056C), Lcl1p: chromatin immunoprecipitation-chip, cellular response to heat
- ALD6 (YPL061W), aldehyde dehydrogenase (NADP(+)) ALD6: chromatin immunoprecipitation-chip, cellular response to heat
- GCR1 (YPL075W), transcription regulator GCR1: chromatin immunoprecipitation-chip, cellular response to heat
- GLR1 (YPL091W), glutathione-disulfide reductase GLR1: chromatin immunoprecipitation-chip, cellular response to heat
- GIP3 (YPL137C), protein phosphatase regulator GIP3: chromatin immunoprecipitation-chip, cellular response to heat
- POC4 (YPL144W), Poc4p: chromatin immunoprecipitation-chip, cellular response to heat
- PRP46 (YPL151C), mRNA splicing protein PRP46: chromatin immunoprecipitation-chip, cellular response to heat
- OYE3 (YPL171C), NADPH dehydrogenase: chromatin immunoprecipitation-chip, cellular response to heat
- IPL1 (YPL209C), aurora kinase: microarray RNA expression level
- FMP40 (YPL222W), Fmp40p: chromatin immunoprecipitation-chip, cellular response to heat
- SSO1 (YPL232W), syntaxin: chromatin immunoprecipitation-chip, cellular response to heat
- HSP82 (YPL240C), Hsp90 family chaperone HSP82: chromatin immunoprecipitation-chip, cellular response to heat
- ATG41 (YPL250C), Atg41p: chromatin immunoprecipitation-chip, cellular response to heat
- YPL257W-A, gag protein: microarray RNA expression level
- YPL257W-B, gag-pol fusion protein: microarray RNA expression level
- DIP5 (YPL265W), dicarboxylic amino acid permease: chromatin immunoprecipitation-chip, cellular response to heat
- SUT2 (YPR009W), Sut2p: chromatin immunoprecipitation-chip, cellular response to heat
- EAF3 (YPR023C), Eaf3p: chromatin immunoprecipitation-chip, cellular response to heat
- HTS1 (YPR033C), histidine--tRNA ligase: chromatin immunoprecipitation-chip, cellular response to heat
- SPO24 (YPR036W-A), Spo24p: chromatin immunoprecipitation-chip, cellular response to heat
- TKL1 (YPR074C), transketolase TKL1: chromatin immunoprecipitation-chip, cellular response to heat
- CLB5 (YPR120C), B-type cyclin CLB5: chromatin immunoprecipitation-chip, cellular response to heat
- YPR137C-B, gag-pol fusion protein: microarray RNA expression level
- ASN1 (YPR145W), asparagine synthase (glutamine-hydrolyzing) 1: chromatin immunoprecipitation-chip, cellular response to heat
- PIN3 (YPR154W), Pin3p: chromatin immunoprecipitation-chip, cellular response to heat
- CUR1 (YPR158W), Cur1p: chromatin immunoprecipitation-chip, cellular response to heat
- YPR158W-B, gag-pol fusion protein: microarray RNA expression level
- MRP2 (YPR166C), mitochondrial 37S ribosomal protein uS14m MRP2: chromatin immunoprecipitation-chip, cellular response to heat
